Sinigrin (cpd05338) in ModelSEED biochemistry

formula C10H16NO9S2, charge -1, mass 358.0; SMILES C=CC/C(=N/OS(=O)(=O)[O-])S[C@@H]1O[C@H](CO)[C@@H](O)[C@H](O)[C@H]1O; InChIKey PHZOWSSBXJXFOR-GLVDENFASA-M

Synonyms: 1-S-[(1Z)-N-(sulfonatooxy)but-3-enimidoyl]-1-thio-beta-D-glucopyranose; 1-S-[N-(sulfonatooxy)but-3-enimidoyl]-1-thio-beta-D-glucopyranose; 2-Propenyl glucosinolate; 2-propenyl-glucosinolate; allyl-glucosinolate; allylglucosinolate; sinigrin anion

KEGG C08427; MetaCyc 2-PROPENYL-GLUCOSINOLATE; ChEBI 9162

Formed in:
- O2 + Glucoiberin => H+ + Sinigrin + methanesulfonate (rxn23785)
Consumed in:
- H2O + Sinigrin <=> H+ + alpha-D-Glucose + 2-propenyl-thiohydroximate-O-sulfate (rxn21468, EC 3.2.1.147)
- H2O + Sinigrin <=> D-Glucose + H+ + 2-propenyl-thiohydroximate-O-sulfate (rxn48230)